Organism: Mus musculus
Source: PhosphoSitePlus regulatory sites

Modified sites with a known effect (1):
- S214 phosphorylation: QRRARSRsPEHRRTR | function: intracellular localization | process: cell motility, induced; apoptosis, inhibited | note: phosphorylated S214 (human) or S215 (murine) RNF12 is localized in nucleus;  shuttling of RNF12 is important for promoting cell motility and alveolar cell survival | PMID 23904271

Protein: Rlim (ring finger protein, LIM domain interacting)
Protein type: EC 6.3.2.-; Ligase; Transcription, coactivator/corepressor; UBIQUITIN LIGASE; Ubiquitin conjugating system; Ubiquitin ligase
UniProt: Q9WTV7
